FMN biosynthesis in Methanocorpusculum labreanum (strain ATCC 43576 / DSM 4855 / Z)

Class: Cofactor biosynthesis

Sub-pathway: FMN from riboflavin (CTP route)
Step 1 of 1: Riboflavin kinase, gene ribK (Mlab_1629), UniProt A2STY4, EC 2.7.1.161
  riboflavin + CTP = CDP + FMN + H(+) [RHEA:25021]
  Cofactors: Mg(2+)
  Function: Catalyzes the CTP-dependent phosphorylation of riboflavin (vitamin B2) to form flavin mononucleotide (FMN).
